Pyrrole-2-carboxyl-[pcp] (cpd13440) in ModelSEED biochemistry

formula C5H4NORS, charge 0, mass 127.0; SMILES *SC(=O)c1ccc[nH]1

KEGG C12483

Formed in:
- 2-Pyrroline-2-carboxyl-[pcp] <=> 2 H+ + Pyrrole-2-carboxyl-[pcp] (rxn07152)
Consumed in:
- S-Adenosyl-L-methionine + Pyrrole-2-carboxyl-[pcp] <=> S-Adenosyl-homocysteine + H+ + 5-Methyl-pyrrole-2-carboxyl-[pcp] (rxn07153)
- Coumermycin D + 2 Pyrrole-2-carboxyl-[pcp] <=> Coumermycin (rxn39767)
- Novclobiocin 104 + Pyrrole-2-carboxyl-[pcp] <=> Clorobiocin (rxn39768)